Pathway: adenosylcobalamin biosynthesis
Organism: Fusobacterium nucleatum subsp. nucleatum (strain ATCC 25586 / DSM 15643 / BCRC 10681 / CIP 101130 / JCM 8532 / KCTC 2640 / LMG 13131 / VPI 4355)

Class: Cofactor biosynthesis

Sub-pathway: cob(II)yrinate a,c-diamide from sirohydrochlorin (anaerobic route)
Step 6 of 10: Cobalt-precorrin-5B C(1)-methyltransferase, gene cbiD (FN0967), UniProt Q8REW8, EC 2.1.1.195
  Co-precorrin-5B + S-adenosyl-L-methionine = Co-precorrin-6A + S-adenosyl-L-homocysteine [RHEA:26285]
  Function: Catalyzes the methylation of C-1 in cobalt-precorrin-5B to form cobalt-precorrin-6A.
  Evidence for the pathway: by sequence model
Step 10 of 10: Cobyrinate a,c-diamide synthase, gene cbiA (FN0972), UniProt Q8R659, EC 6.3.5.11
  cob(II)yrinate + 2 L-glutamine + 2 ATP + 2 H2O = cob(II)yrinate a,c diamide + 2 L-glutamate + 2 ADP + 2 phosphate + 2 H(+) [RHEA:26289]
  Cofactors: Mg(2+)
  Evidence for the pathway: by sequence model

Sub-pathway: adenosylcobalamin from cob(II)yrinate a,c-diamide
Step 7 of 7: Adenosylcobinamide-GDP ribazoletransferase, gene cobS (FN0912), UniProt Q8R666, EC 2.7.8.26
  alpha-ribazole + adenosylcob(III)inamide-GDP = adenosylcob(III)alamin + GMP + H(+) [RHEA:16049]
  alpha-ribazole 5'-phosphate + adenosylcob(III)inamide-GDP = adenosylcob(III)alamin 5'-phosphate + GMP + H(+) [RHEA:23560]
  Cofactors: Mg(2+)
  Location: Cell inner membrane; Multi-pass membrane protein
  Function: Joins adenosylcobinamide-GDP and alpha-ribazole to generate adenosylcobalamin (Ado-cobalamin). Also synthesizes adenosylcobalamin 5'-phosphate from adenosylcobinamide-GDP and alpha-ribazole 5'-phosphate.
  Evidence for the pathway: by sequence model
